Jund (MGI:MGI:96648)
GO-CAM causal activity model. Organism: Mus musculus.

Annotated activities:
- Jund has DNA binding [PMID 12220541]
- Jund acts causally upstream of or within positive regulation of transcription by RNA polymerase II [PMID 19303854]
- Jund acts causally upstream of or within positive regulation of osteoblast differentiation [PMID 15563473]
- Jund acts causally upstream of or within osteoblast development [PMID 15563473]
- Jund acts causally upstream of or within cellular response to calcium ion (occurs in keratinocyte) [PMID 19303854]
- Jund has protein binding; input Abraxas2 [PMID 22974638]